MNXR103880: RE3341

Reaction: 5-oxo-12(S)-hydroxy-eicosa-8E,10E,14Z-trienoyl-CoA + O2 = 5-oxo-12(S)-hydroxy-eicosa-2E,8E,10E,14Z-tetraenoyl-CoA + H2O2
Mass and charge balanced.
Compounds:
- 5-oxo-12(S)-hydroxy-eicosa-8E,10E,14Z-trienoyl-CoA (MNXM162806; biggM:CE5342), C41H62N7O19P3S, charge -4, SMILES CCCCCC=CC[C@H](O)/C=C/C=C/CCC(=O)CCCC(=O)SCCNC(=O)CCNC(=O)C(O)C(C)(C)COP(=O)([O-])OP(=O)([O-])OCC1O[C@H](N2C=NC3=C2N=CN=C3N)C(O)C1OP(=O)([O-])[O-]
- O2 (MNXM735438; chebi:15379), O2, charge 0, SMILES O=O
- 5-oxo-12(S)-hydroxy-eicosa-2E,8E,10E,14Z-tetraenoyl-CoA (MNXM163215; biggM:CE5341), C41H60N7O19P3S, charge -4, SMILES CCCC[C@H](O)/C=C\CC/C=C/C=C/CCC(=O)C/C=C/C(=O)SCCN=C([O-])CCN=C([O-])C(O)C(C)(C)COP(=O)(O)OP(=O)(O)OCC1O[C@H](N2C=NC3=C(N)N=CN=C32)C(O)C1OP(=O)([O-])[O-]
- H2O2 (MNXM732620; chebi:16240), H2O2, charge 0, SMILES [H]OO[H]

The same reaction in each source database:
- BiGG RE3341M (RE3341): Hydrogen peroxide + 5-oxo-12(S)-hydroxy-eicosa-2E,8E,10E,14Z-tetraenoyl-CoA = O2 O2 + 5-oxo-12(S)-hydroxy-eicosa-8E,10E,14Z-trienoyl-CoA
- BiGG RE3341X (RE3341): Hydrogen peroxide + 5-oxo-12(S)-hydroxy-eicosa-2E,8E,10E,14Z-tetraenoyl-CoA = O2 O2 + 5-oxo-12(S)-hydroxy-eicosa-8E,10E,14Z-trienoyl-CoA
